# Aliskiren Drug Metabolism Action Pathway (PW145925)

Organism: Homo sapiens
Category: Drug Action

## Compounds and other labels in the diagram
Aliskiren